Protoporphyrin-IX biosynthesis in Wolbachia sp. subsp. Brugia malayi (strain TRS)

Class: Porphyrin-containing compound metabolism

Sub-pathway: coproporphyrinogen-III from 5-aminolevulinate
Step 4 of 4: Uroporphyrinogen decarboxylase, gene hemE (Wbm0001), UniProt Q5GTT1, EC 4.1.1.37
  uroporphyrinogen III + 4 H(+) = coproporphyrinogen III + 4 CO2 [RHEA:19865]
  Location: Cytoplasm
  Function: Catalyzes the decarboxylation of four acetate groups of uroporphyrinogen-III to yield coproporphyrinogen-III.
  Evidence for the pathway: by sequence model
